Possible Homo sapiens genes, matched automatically to the figure's text: PIK3R5, RPTOR, PIK3R6, MTOR, AKT2, PIK3R4, AKT1, VEGFD, PIK3CA, PGF, VEGFA, VEGFC, PIK3CG, PIK3R3, PIK3CD, AKT3, PIK3CB, VEGFB

Caption: Function of the PI3K/AKT/mTOR signalling in cancer. Mammalian target of rapamycin (mTOR) may be activated in cancer cells and endothelial cells and may participate in cancer cell proliferation and tumour angiogenesis. Rapalogues that block downstream activation of this pathway may induce direct antiproliferative effects in cancer cells and may eventually inhibit tumour angiogenesis.
Paper: mTORC1 inhibitors: is temsirolimus in renal cancer telling us how they really work?. C Le Tourneau, et al. Br J Cancer. 2008 Oct 21;99(8):1197-1203. PMC2570519, F3
Pathway figure: Function of the PI3K/AKT/mTOR signalling in cancer
